# Exodeoxyribonuclease 7 large subunit (xseA, b2509, UniProt P04994)

Organism: Escherichia coli K-12 MG1655
EC: 3.1.11.6
General function: DNA catabolic process
Specific function: Bidirectionally degrades single-stranded DNA into large acid-insoluble oligonucleotides, which are then degraded further into small acid-soluble oligonucleotides. It can also degrade 3' or 5' ss regions extending from the termini of duplex DNA molecules and displaced ss regions.

## Gene Ontology
Function: cytoplasm; DNA catabolic process; exodeoxyribonuclease VII activity; exodeoxyribonuclease VII complex; nucleic acid binding